BMPs signal via the Smad-dependent pathway (canonical) or various non-Smad dependent pathways
Bone morphogenetic protein-7: Review of signalling and efficacy in fracture healing. Steven Cecchi, et al. J Orthop Translat. 2016 Jan;4:28-34. PMC5986999, F1

BMPs signal via the Smad-dependent pathway (canonical) or various non-Smad dependent pathways. In the canonical BMPs bind type I or type II receptors, forming a heterotetrameric complex. Receptor activation allows the phosphorylation of R-Smads (Smad1/5/8). Phosphorylated R-Smads associate with co-Smad (Smad 4). The complex translocates to the nucleus to regulate gene expression. Non-canonical pathways, including mitogen-actviated protein kinase, can also lead to regulation of gene expression (modified from (17)).

Candidate Homo sapiens genes, from OCR of the figure and alias matching: SMAD4, SMAD9, SMAD5, SMAD1
